Pathway figure: Mechanical stimulation activates Rho/GTPases (cytoskeleton-regulatory molecules), and its downstream effector RhoA further activates ROCK
Paper: Tumor microenvironment and mechanotransduction pathways: Novel targets and new directions for cancer therapy. Xinjie Zhang, et al. Mechanobiol Med. 2026 Jun;4(2). PMC13122221, F5
Candidate Homo sapiens genes, from OCR of the figure and alias matching: RHO, RAC1, CDC42

Caption: Mechanical stimulation activates Rho/GTPases (cytoskeleton-regulatory molecules), and its downstream effector RhoA further activates ROCK. On the one hand, ROCK promotes the formation of actin stress fibers; on the other hand, it regulates focal adhesion molecules such as Vinculin. Meanwhile, Rac1 and Cdc42 induce the generation of lamellipodia and filopodia, respectively. These changes in cytoskeletal and adhesion structures inhibit the Hippo signaling pathway (i.e., pathway inactivation). At this point, YAP/TAZ is not phosphorylated, translocates into the nucleus, and binds to the transcription factor TEAD to regulate the expression of related genes, ultimately promoting cell migration. Created with BioGDP.com.35
